CHST11 (Homo sapiens): relations recorded in KEGG
These relations were computed from reaction records, so a cited paper may support only one of the underlying steps.

CHST11 catalyses a step that follows the step catalysed by GAL3ST1.
CHST11 catalyses a step that precedes the step catalysed by GAL3ST1.